ModelSEED model template for fungi. Each reaction is followed by the functional roles that bring it into a model.

Acetyl-CoA + L-Alanine <=> CoA + 2-Amino-4-oxopentanoate (rxn00281; gapfilling)
NAD + Succinate <=> NADH + H+ + Fumarate (rxn00284; conditional)
H2O + Succinyl-CoA <=> CoA + Succinate + H+ (rxn00287; conditional)
NAD + L-Lysine <=> NADH + NH3 + 2 H+ + delta1-Piperideine-2-carboxylate (rxn00308; conditional)
Pyruvate + L-Lysine <=> L-Alanine + Allysine (rxn00315; conditional)
2-Oxoglutarate + L-Lysine <=> L-Glutamate + Allysine (rxn00317; conditional)
L-Lysine <=> NH3 + L-Pipecolate (rxn00319; gapfilling)
H2O + L-Lysine 1,6-lactam <=> L-Lysine (rxn00323; conditional)
ATP + NH3 + L-Aspartate <=> ADP + Phosphate + H+ + L-Asparagine (rxn00339; conditional)
UDP-N-acetylglucosamine + UDP-galactose <=> H+ + UMP + UDP-N-acetyl-6-(D-galactose-1-phospho)-D-glucosamine (rxn00357; conditional)
Glucose-1-phosphate + Riboflavin <=> D-Glucose + FMN (rxn00393; conditional)
NAD + L-Arginine <=> H+ + Nicotinamide + N(omega)-(ADP-D-ribosyl)-L-arginine (rxn00397; gapfilling)
H2O + O2 + L-Arginine <=> NH3 + H2O2 + 2-Oxoarginine (rxn00398; gapfilling)
NADPH + 3 O2 + 2 L-Arginine <=> 2 H2O + NADP + H+ + 2 Citrulline + 2 NO (rxn00399; gapfilling)
Pyruvate + CTP <=> Phosphoenolpyruvate + H+ + CDP (rxn00411; conditional)
ATP + L-Serine + H+ <=> PPi + (L-Seryl)adenylate (rxn00418; gapfilling)
H2O + NAD + L-Serine <=> NADH + NH3 + H+ + Hydroxypyruvate (rxn00419; conditional)
PPi + L-Serine <=> Phosphate + H+ + phosphoserine (rxn00421; conditional)
H2O2 + Methanol <=> 2 H2O + Formaldehyde (rxn00427; conditional)
  requires: catalase (EC 1.11.1.6) OR peroxidase (EC 1.11.1.7)
2-Oxoglutarate + TPP + H+ <=> CO2 + Succinatesemialdehyde-thiamindiphosphateanion (rxn00442; gapfilling)
S-Adenosyl-L-methionine + L-Methionine <=> S-Adenosyl-homocysteine + S-Methyl-L-methionine (rxn00451; conditional)
MTTL + O-Acetyl-L-homoserine <=> Acetate + L-Methionine + H+ (rxn00453; conditional)
Glyoxalate + L-Methionine <=> Glycine + 4-methylthio 2-oxobutyrate (rxn00454; conditional)
L-Methionine <=> D-Methionine (rxn00457; conditional)
L-Methionine + H+ <=> CO2 + 3-Methylthiopropanamine (rxn00458; conditional)
Pyruvate + UTP <=> UDP + Phosphoenolpyruvate + H+ (rxn00460; conditional)
Ornithine + 2 Benzoyl-CoA <=> 2 CoA + 2 H+ + L-Ornithuric acid (rxn00464; conditional)
H2O + 2 H+ + Citrulline <=> CO2 + NH3 + Ornithine (rxn00465; conditional)
2-Oxoglutarate + Ornithine <=> H2O + L-Glutamate + H+ + 3,4-Dihydro-2H-Pyrrole-2-carboxylate (rxn00468; conditional)
H2O + NAD + L-Tryptophan <=> NADH + NH3 + H+ + Indolepyruvate (rxn00475; conditional)
  requires: tryptophan dehydrogenase (EC 1.4.1.19)
H2O + NADP + L-Tryptophan <=> NADPH + NH3 + H+ + Indolepyruvate (rxn00476; conditional)
  requires: tryptophan dehydrogenase (EC 1.4.1.19)
S-Adenosyl-L-methionine + L-Tryptophan <=> S-Adenosyl-homocysteine + H+ + Abrine (rxn00482; gapfilling)
ATP + L-Phenylalanine <=> PPi + H+ + N-Adenylyl-L-phenylalanine (rxn00486; conditional)
L-Aspartate + Phenylpyruvate <=> Oxaloacetate + L-Phenylalanine (rxn00494; conditional)
Pyruvate + ITP <=> Phosphoenolpyruvate + H+ + IDP (rxn00517; conditional)
D-Glucose + ITP <=> H+ + D-glucose-6-phosphate + IDP (rxn00518; conditional)
ATP + L-Arginine + L-Tyrosine <=> PPi + AMP + H+ + Kyotorphin (rxn00528; conditional)
CTP + D-fructose-6-phosphate <=> H+ + CDP + D-fructose-1,6-bisphosphate (rxn00554; conditional)
UTP + D-fructose-6-phosphate <=> UDP + H+ + D-fructose-1,6-bisphosphate (rxn00556; conditional)
ITP + D-fructose-6-phosphate <=> H+ + IDP + D-fructose-1,6-bisphosphate (rxn00557; conditional)
H2O + Nitrite <=> O2 + Hydroxylamine (rxn00570; conditional)
H2O2 + Acetaldehyde + Nitrite <=> H2O + O2 + Nitroethane (rxn00573; conditional)
UDP-galactose + Sucrose <=> UDP + H+ + Planteose (rxn00581; conditional)
Sucrose <=> Palatinose (rxn00582; conditional)
NAD + 1,2-Dihydroxycyclohexa-3,5-diene-1-carboxylate <=> NADH + CO2 + Catechol (rxn00591; gapfilling)
S-Adenosyl-L-methionine + Catechol <=> S-Adenosyl-homocysteine + H+ + Guaiacol (rxn00596; conditional)
Glycine + Succinyl-CoA <=> CoA + 2-Amino-3-oxoadipate (rxn00600; gapfilling)
NADP + D-glucitol 6-phosphate <=> NADPH + H+ + D-glucose-6-phosphate (rxn00603; conditional)
  requires: aldose-6-phosphate reductase (NADPH) (EC 1.1.1.200)
NADP + Glycerol-3-phosphate <=> NADPH + H+ + Glyceraldehyde3-phosphate (rxn00613; conditional)
  requires: glycerol-3-phosphate 1-dehydrogenase (NADP+) (EC 1.1.1.177)
D-Glucose + Glycerol-3-phosphate <=> D-glucose-6-phosphate + Glycerol (rxn00617; conditional)
UDP-galactose + Glycerol-3-phosphate <=> UDP + H+ + 2-(alpha-D-Galactosyl)-sn-glycerol 3-phosphate (rxn00618; conditional)
UDP-galactose + Glycerol-3-phosphate <=> UDP + H+ + alpha-D-Galactosyl-(1,1')-sn-glycerol 3-phosphate (rxn00619; conditional)
  requires: sn-glycerol-3-phosphate 1-galactosyltransferase (EC 2.4.1.96)
NADP + D-Fructose <=> NADPH + H+ + 5-Dehydro-D-fructose (rxn00631; conditional)
  requires: fructose 5-dehydrogenase (NADP+) (EC 1.1.1.124)
D-Glucose + D-Fructose <=> Gluconolactone + Sorbitol (rxn00633; conditional)
  requires: glucose-fructose oxidoreductase (EC 1.1.99.28)
ITP + D-Fructose <=> H+ + D-fructose-6-phosphate + IDP (rxn00635; conditional)
H2O + 2 Glucose-1-phosphate <=> 2 Phosphate + Maltose (rxn00703; conditional)
O2 + Hydrouracil <=> H2O2 + Uracil (rxn00718; conditional)
Malonyl-CoA + Anthranilate <=> CoA + N-Malonylanthranilate (rxn00730; conditional)
H+ + Anthranilate <=> CO2 + Aniline (rxn00731; conditional)
0.5 O2 + Phosphate + H+ + 2-Oxobutyrate <=> H2O + CO2 + Propionyl phosphate (rxn00734; gapfilling)
3-phosphoadenylylsulfate + Choline <=> Adenosine 3-5-bisphosphate + H+ + Choline sulfate (rxn00755; conditional)
  requires: choline sulfotransferase (EC 2.8.2.6)
PPi + Glycerol <=> Phosphate + H+ + Glycerol-3-phosphate (rxn00767; conditional)
ATP + ribose-5-phosphate <=> ADP + H+ + Ribose 1,5-bisphosphate (rxn00771; conditional)
ADP + H+ + ribose-5-phosphate <=> Phosphate + ADPribose (rxn00773; conditional)
ATP + CoA + BIOT <=> PPi + AMP + Biotinyl-CoA (rxn00793; conditional)
2 S + Dethiobiotin <=> H+ + BIOT + H2S (rxn00796; gapfilling)
D-Ribose <=> D-Ribulose (rxn00798; conditional)
Acetyl-CoA + L-Leucine <=> CoA + H+ + N-Acetyl-L-leucine (rxn00805; conditional)
O2 + Galactose <=> H2O2 + D-galacto-Hexodialdose (rxn00815; conditional)
  requires: galactose oxidase (EC 1.1.3.9)
D-Glucose + dATP <=> H+ + D-glucose-6-phosphate + dADP (rxn00841; conditional)
D-Fructose + dATP <=> H+ + D-fructose-6-phosphate + dADP (rxn00842; conditional)
L-Glutamine + D-Alanine <=> NH3 + gamma-L-Glutamyl-D-alanine (rxn00850; conditional)
Acetyl-CoA + L-Histidine <=> CoA + H+ + N-Acetyl-L-histidine (rxn00861; conditional)
Isobutyryl-CoA <=> Butyryl-CoA (rxn00877; conditional)
S-Adenosyl-L-methionine + L-Inositol <=> S-Adenosyl-homocysteine + H+ + 4-O-Methyl-myo-inositol (rxn00886; conditional)
S-Adenosyl-L-methionine + L-Inositol <=> S-Adenosyl-homocysteine + H+ + 6-O-Methyl-myo-inositol (rxn00887; gapfilling)
H2O + NAD + N-Acetyl-D-glucosamine <=> NADH + 2 H+ + N-Acetyl-D-glucosaminate (rxn00893; conditional)
  requires: N-acetylhexosamine 1-dehydrogenase (EC 1.1.1.240)
H2O + O2 + N-Acetyl-D-glucosamine <=> H2O2 + H+ + N-Acetyl-D-glucosaminate (rxn00894; conditional)
  requires: N-acylhexosamine oxidase (EC 1.1.3.29)
UDP-galactose + N-Acetyl-D-glucosamine <=> UDP + H+ + N-Acetyllactosamine (rxn00896; conditional)
NAD + CoA + 3-Methyl-2-oxobutanoate <=> NADH + CO2 + Isobutyryl-CoA (rxn00899; conditional)
5-10-Methylenetetrahydrofolate + FADH2 <=> FAD + 5-Methyltetrahydrofolate (rxn00909; gapfilling)
S-Adenosyl-L-methionine + Phenol <=> S-Adenosyl-homocysteine + H+ + Anisole (rxn00922; conditional)
UDP-glucose + Phenol <=> UDP + H+ + Aryl beta-D-glucoside (rxn00923; conditional)
H2O + Arylsulfate <=> Sulfate + H+ + Phenol (rxn00925; conditional)
NAD + CoA + Hexadecanal <=> NADH + H+ + Palmitoyl-CoA (rxn00944; conditional)
  requires: hexadecanal dehydrogenase (acylating) (EC 1.2.1.42)
Acetyl-CoA + Citrate <=> Acetate + (3S)-Citryl-CoA (rxn00972; conditional)
ITP + D-Mannose <=> H+ + IDP + D-mannose-6-phosphate (rxn00976; conditional)
dATP + D-Mannose <=> H+ + dADP + D-mannose-6-phosphate (rxn00978; conditional)
S-Adenosyl-L-methionine + Carboxylic acid <=> S-Adenosyl-homocysteine + H+ + Fatty acid methyl ester (rxn00982; conditional)
L-Glutamine + Phenylpyruvate <=> L-Phenylalanine + 2-Oxoglutaramate (rxn01001; conditional)
L-Tryptophan + Phenylpyruvate <=> L-Phenylalanine + Indolepyruvate (rxn01002; conditional)
UTP + D-Glucuronate 1-phosphate <=> PPi + UDPglucuronate (rxn01006; gapfilling)
L-Lysine + Carbamoylphosphate <=> Phosphate + H+ + L-Homocitrulline (rxn01017; conditional)
Putrescine + Carbamoylphosphate <=> Phosphate + H+ + N-Carbamoylputrescine (rxn01020; conditional)
O2 + 2-Oxoglutarate + Thymine <=> CO2 + Succinate + 5-Hydroxymethyluracil (rxn01026; conditional)
NADPH + O2 + H+ + Cholesterol <=> H2O + NADP + Cholesterol-5alpha,6beta-epoxide (rxn01059; gapfilling)
NADPH + O2 + H+ + Cholesterol <=> H2O + NADP + Cholesterol-5beta,6beta-epoxide (rxn01060; conditional)
NADPH + O2 + H+ + Cholesterol <=> H2O + NADP + 20alpha-Hydroxycholesterol (rxn01061; gapfilling)
L-Threonine <=> D-Threonine (rxn01070; conditional)
  requires: threonine racemase (EC 5.1.1.6)
H2O + O2 + Aminoethanol <=> NH3 + H2O2 + Glycolaldehyde (rxn01072; conditional)
ATP + Glucuronate <=> ADP + D-Glucuronate 1-phosphate (rxn01077; gapfilling)
H+ + L-Asparagine + Hydroxylamine <=> NH3 + L-Aspartylhydroxamate (rxn01083; conditional)
O2 + 2,3-Dihydroxybenzoate <=> 2 H+ + 2-Carboxy-cis,cis-muconate (rxn01095; conditional)
  requires: 2,3-dihydroxybenzoate 2,3-dioxygenase (EC 1.13.11.28)
ATP + L-Serine + 2,3-Dihydroxybenzoate <=> ADP + Phosphate + H+ + 2,3-Dihydroxy-N-benzoyl-L-serine (rxn01097; gapfilling)
ATP + L-Serine + 2,3-Dihydroxybenzoate <=> PPi + AMP + H+ + 2,3-Dihydroxy-N-benzoyl-L-serine (rxn01098; gapfilling)
GTP + 3-Phosphoglycerate <=> GDP + 1,3-Bisphospho-D-glycerate (rxn01105; conditional)
UDP-galactose + Undecaprenylphosphate <=> UMP + alpha-D-Galactosyl-diphosphoundecaprenol (rxn01119; conditional)
  requires: undecaprenyl-phosphate galactose phosphotransferase (EC 2.7.8.6)
H2O + O2 + Dimethylglycine <=> H2O2 + Formaldehyde + Sarcosine (rxn01141; conditional)
ATP + D-Arabinose <=> ADP + H+ + D-Arabinose5-phosphate (rxn01148; conditional)
NAD + D-Arabinose <=> NADH + H+ + D-Arabinono-1,4-lactone (rxn01149; conditional)
  requires: D-arabinose 1-dehydrogenase (EC 1.1.1.116) OR D-arabinose 1-dehydrogenase [NAD(P)+] (EC 1.1.1.117)
NADP + D-Arabinose <=> NADPH + H+ + D-Arabinono-1,4-lactone (rxn01150; conditional)
  requires: D-arabinose 1-dehydrogenase [NAD(P)+] (EC 1.1.1.117)
D-Arabinose <=> D-Ribulose (rxn01152; conditional)
ATP + L-Glutamate + Methanamine <=> ADP + Phosphate + H+ + N5-Methyl-L-glutamine (rxn01159; conditional)
H2O2 + Nitrite + 3-Oxopropanoate <=> H2O + O2 + 3-aci-Nitropropanoate (rxn01175; conditional)
4-Hydroxy-2-ketopimelate <=> Pyruvate + 4-Oxobutanoate (rxn01202; conditional)
NAD + CoA + 4MOP <=> NADH + CO2 + Isovaleryl-CoA (rxn01207; conditional)
L-Tryptophan + DMAPP <=> PPi + 4-(3-Methylbut-2-enyl)-L-tryptophan (rxn01212; conditional)
Isopentenyldiphosphate + DMAPP <=> PPi + Neryl diphosphate (rxn01214; conditional)
5-10-Methylenetetrahydrofolate + dCMP <=> Dihydrofolate + Deoxy-5-methylcytidylate (rxn01224; conditional)
  requires: deoxycytidylate C-methyltransferase (EC 2.1.1.54)
FAD + LACT <=> FADH2 + 3-Ketolactose (rxn01229; gapfilling)
NADP + L-Sorbose <=> NADPH + H+ + 5-Dehydro-D-fructose (rxn01239; conditional)
  requires: sorbose 5-dehydrogenase (NADP+) (EC 1.1.1.123)
O2 + L-Sorbose <=> H2O2 + 5-Dehydro-D-fructose (rxn01240; conditional)
  requires: L-sorbose oxidase (EC 1.1.3.11)
Pyruvate + H+ + Lipoamide <=> CO2 + S-Acetyldihydrolipoamide (rxn01242; conditional)
2-Oxoglutarate + H+ + Lipoamide <=> CO2 + S-Succinyldihydrolipoamide (rxn01243; conditional)
H+ + 3-Methyl-2-oxobutanoate + Lipoamide <=> CO2 + S-(2-Methylpropionyl)-dihydrolipoamide (rxn01244; conditional)
H+ + 4MOP + Lipoamide <=> CO2 + S-(3-Methylbutanoyl)-dihydrolipoamide (rxn01245; gapfilling)
2 H2O2 + H+ + Palmitate <=> 3 H2O + CO2 + Pentadecanal (rxn01246; conditional)
  requires: fatty-acid peroxidase (EC 1.11.1.3)
NAD + GLCN <=> NADH + H+ + 5-Dehydrogluconate (rxn01276; conditional)
  requires: gluconate 5-dehydrogenase (EC 1.1.1.69)
NAD + L-Arabinose <=> NADH + H+ + L-Arabinono-1,5-lactone (rxn01288; gapfilling)
Acetyl-CoA + Neu5Ac <=> CoA + N-Acetyl-4-O-acetylneuraminate (rxn01318; conditional)
Acetyl-CoA + Neu5Ac <=> CoA + N-Acetyl-7-O-acetylneuraminate (rxn01319; conditional)
Acetyl-CoA + Neu5Ac <=> CoA + N-Acetyl-9-O-acetylneuraminate (rxn01320; conditional)
NADP + DHA <=> NADPH + H+ + Androstenedione (rxn01339; gapfilling)
NADPH + O2 + H+ + Androstenedione <=> H2O + NADP + 19-Hydroxyandrostenedione (rxn01340; gapfilling)
ITP + Sedoheptulose7-phosphate <=> H+ + IDP + Sedoheptulose 1,7-bisphosphate (rxn01348; gapfilling)
H+ + ABEE <=> CO2 + Aniline (rxn01356; conditional)
3-phosphoadenylylsulfate + Aniline <=> Adenosine 3-5-bisphosphate + H+ + Benzenamine sulfate (rxn01357; conditional)
O2 + 2-Oxoglutarate + Deoxyuridine <=> CO2 + Succinate + Uridine (rxn01369; conditional)
H2O + N(omega)-(ADP-D-ribosyl)-L-arginine <=> L-Arginine + ADPribose (rxn01376; conditional)
Acetyl-CoA + Bekanamycin <=> CoA + H+ + N6'-Acetylkanamycin-B (rxn01379; conditional)
H2O + N1-Acetylspermidine <=> Acetate + Spermidine (rxn01402; gapfilling)
Putrescine + Spermidine <=> 1,3-Propanediamine + Homospermidine (rxn01405; conditional)
Carnitine <=> H2O + 4-(Trimethylammonio)but-2-enoate (rxn01410; conditional)
NADP + Sphingoid <=> NADPH + H+ + 3-Ketosphingosine (rxn01412; gapfilling)
Putrescine + Caffeoyl-CoA <=> CoA + H+ + N-Caffeoylputrescine (rxn01428; conditional)
Isocitrate + Caffeoyl-CoA <=> CoA + 2-Caffeoylisocitrate (rxn01430; conditional)
Glyoxalate + L-Kynurenine <=> Glycine + 4-(2-Aminophenyl)-2,4-dioxobutanoate (rxn01436; conditional)
H2O + O2 + GLUM <=> H2O2 + H+ + Glucosaminate (rxn01440; gapfilling)
H2O + N-Sulfo-D-glucosamine <=> Sulfate + GLUM (rxn01441; conditional)
ITP + GLUM <=> H+ + IDP + D-Glucosamine phosphate (rxn01442; conditional)
dATP + GLUM <=> H+ + dADP + D-Glucosamine phosphate (rxn01443; conditional)
S-Adenosyl-L-methionine + Indolepyruvate <=> S-Adenosyl-homocysteine + H+ + (S)-beta-Methylindolepyruvate (rxn01448; conditional)
H2O + NAD + D-Galacturonate <=> NADH + 2 H+ + D-Mucic acid (rxn01456; conditional)
  requires: uronate dehydrogenase (EC 1.1.1.203)
2-Oxoglutarate + D-3-Amino-isobutanoate <=> L-Glutamate + 3-Oxo-2-methylpropanoate (rxn01481; gapfilling)
Pyruvate + D-3-Amino-isobutanoate <=> L-Alanine + 3-Oxo-2-methylpropanoate (rxn01482; conditional)
H2O + D-fructose-1,6-bisphosphate <=> Phosphate + D-fructose-1-phosphate (rxn01491; gapfilling)
H2O + HMG-CoA <=> CoA + H+ + Meglutol (rxn01502; conditional)
  requires: hydroxymethylglutaryl-CoA hydrolase (EC 3.1.2.5)
Succinyl-CoA + Meglutol <=> Succinate + HMG-CoA (rxn01503; conditional)
UDP-glucose + Sterol <=> UDP + H+ + Sterol 3-beta-D-glucoside (rxn01525; conditional)
H2O + 2 O2 + Thiamin <=> 2 H2O2 + H+ + Thiamin acetic acid (rxn01536; conditional)
  requires: thiamine oxidase (EC 1.1.3.23)
H2O + H+ + Guanosine <=> NH3 + Xanthosine (rxn01547; conditional)
ATP + L-Glutamate + Histamine <=> ADP + Phosphate + 2 H+ + N(alpha)-gamma-L-Glutamylhistamine (rxn01552; gapfilling)
ATP + L-Glutamate + Histamine <=> PPi + AMP + 2 H+ + N(alpha)-gamma-L-Glutamylhistamine (rxn01553; gapfilling)
D-glucose-6-phosphate + GDP-glucose <=> GDP + H+ + Trehalose 6-phosphate (rxn01561; conditional)
NADPH + O2 + H+ + Progesterone <=> H2O + NADP + Testosterone acetate (rxn01585; conditional)
ATP + Formate + Dihydrofolate <=> ADP + Phosphate + 10-Formyldihydrofolate (rxn01604; conditional)
H+ + 2-Amino-3-oxoadipate <=> CO2 + 5-Aminolevulinate (rxn01627; gapfilling)
Pyruvate + L-2,4-Diaminobutyrate <=> L-Alanine + L-Aspartate4-semialdehyde (rxn01645; conditional)
ATP + Farnesyldiphosphate <=> ADP + Farnesyl triphosphate (rxn01655; conditional)
Farnesyldiphosphate <=> PPi + (-)-ABA (rxn01659; gapfilling)
Farnesyldiphosphate <=> NPP (rxn01660; conditional)
H+ + D-Galactose 1-phosphate + TTP <=> PPi + dTDP-galactose (rxn01676; conditional)
ribose-5-phosphate + ACTN <=> Acetaldehyde + 1-Deoxy-D-altro-heptulose 7-phosphate (rxn01687; conditional)
H2O + NADP + Formate + Estrone <=> NADPH + O2 + 19-Oxoandrostendione (rxn01691; gapfilling)
Palmitoyl-CoA + Ecdysone <=> CoA + Ecdysone palmitate (rxn01708; conditional)
L-Serine + Pyrazole <=> H2O + beta-Pyrazol-1-ylalanine (rxn01711; conditional)
Feruloyl-CoA + Tyramine <=> CoA + H+ + N-Feruloyltyramine (rxn01718; conditional)
Acetyl-CoA + Aniline <=> CoA + N-Acetylarylamine (rxn01719; conditional)
UDP-glucose + Aniline <=> UDP + H+ + N-D-Glucosylarylamine (rxn01720; conditional)
  requires: arylamine glucosyltransferase (EC 2.4.1.71)
NAD + Carnitine <=> NADH + H+ + 3-Dehydrocarnitine (rxn01725; conditional)
  requires: carnitine 3-dehydrogenase (EC 1.1.1.108)
Acetyl-CoA + Carnitine <=> CoA + O-Acetylcarnitine (rxn01726; conditional)
H+ + Carnitine <=> CO2 + 2-Methylcholine (rxn01728; conditional)
CoA + GTP + Itaconate <=> Phosphate + GDP + Itaconyl-CoA (rxn01732; conditional)
CoA + ITP + Itaconate <=> Phosphate + IDP + Itaconyl-CoA (rxn01733; conditional)
Anthranilate + Benzoyl-CoA <=> CoA + N-Benzoylanthranilate (rxn01774; conditional)
Acetyl-CoA + D-Tryptophan <=> CoA + H+ + N-Acetyl-D-tryptophan (rxn01797; conditional)
O2 + 2-Oxoglutarate + Deoxyuridine <=> CO2 + Succinate + Uracil + Deoxyribonolactone (rxn01801; conditional)
Citramalyl-CoA <=> H2O + Itaconyl-CoA (rxn01804; conditional)
H2O + L-Arabinono-1,5-lactone <=> H+ + L-Arabinonate (rxn01829; gapfilling)
NADPH + O2 + H+ + Cyclopentanone <=> H2O + NADP + 5-Valerolactone (rxn01856; conditional)
H2O + FAD + Betaine aldehyde <=> H+ + BET + FADH2 (rxn01869; gapfilling)
Glutaryl-CoA + Dihydrolipoamide <=> CoA + S-Glutaryldihydrolipoamide (rxn01873; gapfilling)
H2O + Glycerophosphocholine <=> H+ + Glycerol + Phosphocholine (rxn01886; conditional)
H2O + CMP-N-acylneuraminate <=> CMP + H+ + N-Acylneuraminate (rxn01891; conditional)
CTP + N-Acylneuraminate <=> PPi + CMP-N-acylneuraminate (rxn01892; conditional)
3-Oxo-delta5-steroid <=> 3-Oxo-delta4-steroid (rxn01914; conditional)
O2 + 3-Hydroxyanthranilate <=> H2O2 + 6-Imino-5-oxocyclohexa-1,3-dienecarboxylate (rxn01928; conditional)
  requires: 3-hydroxyanthranilate oxidase (EC 1.10.3.5)
S-Adenosyl-L-methionine + 3-Hydroxyanthranilate <=> S-Adenosyl-homocysteine + H+ + 3-Hydroxy-4-methylanthranilate (rxn01929; conditional)
H+ + 3-Hydroxyanthranilate <=> CO2 + o-Aminophenol (rxn01931; conditional)
3 O2 + 2 3-Hydroxyanthranilate <=> 3 H2O2 + Cinnavalininate (rxn01932; gapfilling)
UDP-glucose + 4-Hydroxymandelonitrile <=> UDP + H+ + Taxiphyllin (rxn01955; conditional)
H2O + D-Arabinono-1,4-lactone <=> H+ + D-Arabinonate (rxn01959; conditional)
O2 + D-Arabinono-1,4-lactone <=> H2O2 + H+ + D-erythro-Ascorbate (rxn01960; gapfilling)
NADPH + O2 + H+ + Cholesterol <=> H2O + NADP + 22beta-Hydroxycholesterol (rxn01965; gapfilling)
ATP + beta-Alanine + gamma-Glutamylcysteine <=> ADP + Phosphate + H+ + gamma-L-Glutamyl-L-cysteinyl-beta-alanine (rxn01979; conditional)
Carboxylic acid + Glycerophosphocholine <=> H2O + 3-Lysolecithin (rxn01982; conditional)
CoA + 2-Oxoglutarate + H+ + dTDP-4-acetamido-4,6-dideoxy-D-glucose <=> Acetyl-CoA + L-Glutamate + dTDP-4-oxo-6-deoxy-D-glucose (rxn01998; conditional)
NADP + Prostaglandin D2 <=> NADPH + H+ + (5Z,13E)-9alpha-Hydroxy-11,15-dioxoprosta-5,13-dienoate (rxn02018; conditional)
  requires: 15-hydroxyprostaglandin-D dehydrogenase (NADP+) (EC 1.1.1.196)
NADH + O2 + H+ + Orcinol <=> H2O + NAD + 2,3,5-Trihydroxytoluene (rxn02031; conditional)
H+ + Orsellinate <=> CO2 + Orcinol (rxn02032; conditional)
Acetyl-CoA + Cortisol <=> CoA + Cortell (rxn02036; conditional)
3-phosphoadenylylsulfate + Cortisol <=> Adenosine 3-5-bisphosphate + H+ + Cortisol 21-sulfate (rxn02037; conditional)
HCN + Cysteine <=> H+ + H2S + L-3-Cyanoalanine (rxn02041; conditional)
ITP + D-Hexose <=> H+ + IDP + D-Hexose 6-phosphate (rxn02043; conditional)
dATP + D-Hexose <=> H+ + dADP + D-Hexose 6-phosphate (rxn02044; conditional)
NADP + ACTN <=> NADPH + H+ + DTYL (rxn02049; gapfilling)
H+ + Glycolate + F- <=> H2O + HFA (rxn02050; conditional)
ATP + Sorbitol <=> ADP + H+ + D-glucitol 6-phosphate (rxn02057; conditional)
H2O + D-glucitol 6-phosphate <=> Phosphate + Sorbitol (rxn02058; conditional)
ITP + Sorbitol <=> H+ + IDP + D-glucitol 6-phosphate (rxn02059; conditional)
dATP + Sorbitol <=> H+ + dADP + D-glucitol 6-phosphate (rxn02060; conditional)
NAD + 1-Octanol <=> NADH + H+ + 1-Octanal (rxn02066; conditional)
  requires: octanol dehydrogenase (EC 1.1.1.73)
ATP + L-Glutamate + Ethylamine <=> ADP + Phosphate + H+ + L-Theanine (rxn02096; conditional)
  requires: glutamate---ethylamine ligase (EC 6.3.1.6)
H2O + L-Theanine <=> L-Glutamate + Ethylamine (rxn02097; conditional)
Nucleoside 5'-phosphate + Deoxynucleoside <=> Deoxynucleoside 5'-phosphate + Nucleoside (rxn02101; conditional)
L-Tryptophan + DMAPP <=> PPi + Dimethylallyltryptophan (rxn02109; conditional)
NAD + d-Borneol <=> NADH + H+ + D-Camphor (rxn02110; conditional)
  requires: (+)-borneol dehydrogenase (EC 1.1.1.198)
Acetyl-CoA + Citramalate <=> Acetate + L-Citramalyl-CoA (rxn02120; conditional)
Succinyl-CoA + Citramalate <=> Succinate + Citramalyl-CoA (rxn02121; conditional)
Pyruvate + Aminomalonate <=> L-Alanine + Oxomalonate (rxn02127; conditional)
H2O + Sepiapterin <=> NH3 + Xanthopterin-B2 (rxn02131; conditional)
FAD + Sphinganine <=> Sphingoid + FADH2 (rxn02135; conditional)
Pyruvate + D-Methionine <=> L-Alanine + 4-methylthio 2-oxobutyrate (rxn02153; conditional)
D-Arabinonate <=> H2O + 2-Dehydro-3-deoxy-D-pentonate (rxn02172; conditional)
NAD + Pregnan-21-ol <=> NADH + H+ + Pregnan-21-al (rxn02179; conditional)
  requires: 21-hydroxysteroid dehydrogenase (NAD+) (EC 1.1.1.150)
NADPH + H+ + Pregnan-21-al <=> NADP + Pregnan-21-ol (rxn02180; conditional)
  requires: 21-hydroxysteroid dehydrogenase (NADP+) (EC 1.1.1.151)
2-Oxoglutarate + L-Norleucine <=> L-Glutamate + 2-Oxohexanoate (rxn02188; conditional)
Acetyl-CoA + Gentamicin C1a <=> CoA + H+ + N2'-Acetylgentamicin C1a (rxn02191; conditional)
Acetyl-CoA + Chloramphenicol <=> CoA + Chloramphenicol 3-acetate (rxn02199; conditional)
Isonocardicin A <=> Nocardicin A (rxn02206; conditional)
NAD + (R)-1,2-Propanediol <=> NADH + H+ + D-Lactaldehyde (rxn02209; conditional)
  requires: lactaldehyde reductase (EC 1.1.1.77)
2-Dehydro-3-deoxy-D-fuconate <=> Pyruvate + D-Lactaldehyde (rxn02210; conditional)
NAD + GSH + D-Lactaldehyde <=> NADH + H+ + (R)-S-Lactoylglutathione (rxn02211; gapfilling)
UDP-glucose + Indoleacetate <=> UDP + Indole-3-acetyl-beta-1-D-glucose (rxn02220; conditional)
ATP + L-Lysine + Indoleacetate <=> ADP + Phosphate + H+ + N6-[(Indol-3-yl)acetyl]-L-lysine (rxn02221; conditional)
HCN + Mercaptopyruvate <=> Pyruvate + H+ + Thiocyanate (rxn02230; conditional)
Uracil + O-Acetyl-L-serine <=> Acetate + H+ + Willardiine (rxn02245; conditional)
3-phosphoadenylylsulfate + Renilla luciferin <=> Adenosine 3-5-bisphosphate + H+ + Luciferyl sulfate (rxn02249; conditional)
Dihydrolipoamide + 2-Methylbutyryl-CoA <=> CoA + S-(2-Methylbutanoyl)-dihydrolipoamide (rxn02271; gapfilling)
H2O + O2 + 2,5-Dihydroxypyridine <=> Formate + 2 H+ + Maleamate (rxn02293; conditional)
2-Oxoglutarate + L-Diiodotyrosine <=> L-Glutamate + 3,5-Diiodo-4-hydroxyphenylpyruvate (rxn02294; conditional)
H2O + N2,6-Disulfo-D-glucosamine <=> Sulfate + H+ + N-Sulfo-D-glucosamine (rxn02301; conditional)
2-Oxoglutarate + (S)-3-Hydroxybutanoate <=> Acetoacetate + (R)-2-Hydroxyglutarate (rxn02306; conditional)
  requires: hydroxyacid-oxoacid transhydrogenase (EC 1.1.99.24)
O2 + Pyrogallol <=> 2 H+ + 4-Oxalocrotonate (rxn02323; conditional)
  requires: pyrogallol 1,2-oxygenase (EC 1.13.11.35)
2-Oxoglutarate + Ornithine <=> L-Glutamate + 2-Oxo-5-aminovalerate (rxn02325; conditional)
ATP + Nucleoside 5'-phosphate <=> AMP + H+ + 5'-Phosphonucleoside 3'-diphosphate (rxn02333; conditional)
UDP-glucose + Flavonol <=> UDP + H+ + Flavonol 3-O-D-glucoside (rxn02340; conditional)
1,3-Propanediamine + S-Adenosylmethioninamine <=> 2 H+ + 5-Methylthioadenosine + Bis(3-aminopropyl)amine (rxn02343; conditional)
UDP-glucose + Gallate <=> UDP + beta-Glucogallin (rxn02361; conditional)
GTP + H+ + alpha-D-Hexose 1-phosphate <=> PPi + GDPhexose (rxn02378; conditional)
alpha-D-Hexose 1-phosphate <=> alpha-D-Hexose 6-phosphate (rxn02379; conditional)
NADPH + O2 + H+ + 17alpha-Hydroxyprogesterone <=> H2O + NADP + 21-Deoxycortisol (rxn02387; gapfilling)
3-Lysolecithin <=> 2-Lysolecithin (rxn02391; conditional)
NAD + (R)-3-(4-Hydroxyphenyl)lactate <=> NADH + H+ + p-hydroxyphenylpyruvate (rxn02393; conditional)
  requires: (R)-4-hydroxyphenyllactate dehydrogenase (EC 1.1.1.222)
NADP + (R)-3-(4-Hydroxyphenyl)lactate <=> NADPH + H+ + p-hydroxyphenylpyruvate (rxn02395; conditional)
  requires: (R)-4-hydroxyphenyllactate dehydrogenase (EC 1.1.1.222)
N,N-Dimethylaniline N-oxide <=> Formaldehyde + N-Methylaniline (rxn02399; conditional)
H2O + 3-Hydroxyisobutyryl-CoA <=> CoA + H+ + 3-Hydroxyisobutyrate (rxn02406; conditional)
  requires: 3-hydroxyisobutyryl-CoA hydrolase (EC 3.1.2.4)
4-(2-Aminophenyl)-2,4-dioxobutanoate <=> H2O + Kynurenate (rxn02467; gapfilling)
H2O + trans-2'-Carboxybenzalpyruvate <=> Pyruvate + o-Formylbenzoic acid (rxn02481; conditional)
H2O + GA2 <=> N-Acetyl-D-chondrosamine + LacCer (rxn02495; conditional)
H2O + NAD + 3alpha,7alpha,12alpha-Trihydroxy-5beta-cholestan-26-al <=> NADH + 2 H+ + 3alpha,7alpha,12alpha-Trihydroxy-5beta-cholestanate (rxn02505; conditional)
Oxidized dithiothreitol + 3-Hydroxy-vitamin K <=> Dithiothreitol + Vitamin K1 oxide (rxn02510; conditional)
  requires: vitamin-K-epoxide reductase (warfarin-insensitive) (EC 1.1.4.2)
H2O + Bromochloromethane <=> Formaldehyde + 2 H+ + Cl- + HBr (rxn02515; conditional)
H+ + Propynoate + PQQH2 <=> H2O + Pyrroloquinoline-quinone + 2-Propyn-1-al (rxn02520; conditional)
H2O + DMAPP <=> PPi + Prenol (rxn02524; conditional)
O2 + Gallate <=> H2O + H+ + 2-Pyrone-4,6-dicarboxylate (rxn02532; conditional)
  requires: protocatechuate 3,4-dioxygenase (EC 1.13.11.3)
O2 + Gallate <=> 2 H+ + 4-Carboxy-2-hydroxyhexa-2,4-dienedioate (rxn02533; conditional)
  requires: protocatechuate 4,5-dioxygenase (EC 1.13.11.8)
Methanol + Gallate <=> H2O + 3-O-Methylgallate (rxn02534; gapfilling)
H+ + 6-Methylsalicylate <=> CO2 + m-Cresol (rxn02546; conditional)
NADPH + O2 + H+ + p-Cresol <=> H2O + NADP + 3-Methylcatechol (rxn02547; gapfilling)
O-Acetyl-L-serine + Selenide <=> Acetate + Selenocysteine (rxn02571; conditional)
H2O + Galactosylglycerol <=> Glycerol + Galactose (rxn02581; conditional)
Acetyl-CoA + Imidazole <=> CoA + H+ + N-Acetylimidazole (rxn02585; conditional)
S-Adenosyl-L-methionine + Licodione <=> S-Adenosyl-homocysteine + H+ + 2'-O-Methyllicodione (rxn02587; conditional)
H2O + Testololactone <=> H+ + Testolate (rxn02603; conditional)
Acetyl-CoA + Cysteamine <=> CoA + S-Acetylthioethanolamine (rxn02607; conditional)
3-phosphoadenylylsulfate + Psychosine <=> Adenosine 3-5-bisphosphate + H+ + Psychosine sulfate (rxn02628; conditional)
H2O + Triacetate lactone <=> H+ + Triacetate (rxn02630; conditional)
2 S-Adenosyl-L-methionine + Desmosterol <=> 2 S-Adenosyl-homocysteine + 2 H+ + Stigmasterol (rxn02644; gapfilling)
Feruloyl-CoA + Mucic acid <=> CoA + O-Feruloylgalactarate (rxn02646; conditional)
2 HCN + Homocystine <=> H+ + Homocysteine + Thiocyanate + 2-Amino-4-cyanobutanoic acid (rxn02648; gapfilling)
PPi + Trichodiene <=> NPP (rxn02658; gapfilling)
H+ + L-2-Amino-acetoacetate => CO2 + Aminoacetone (rxn02666; conditional)
Carnitine + Octanoyl-CoA <=> CoA + L-Octanoylcarnitine (rxn02681; conditional)
Acetone + Pyruvate oxime <=> Pyruvate + Acetoxime (rxn02691; conditional)
  requires: oximinotransferase (EC 2.6.3.1)
2 DMAPP + Aspulvinone E <=> 2 PPi + Aspulvinone H (rxn02693; conditional)
H2O + 2 NAD + dTDP-galactose <=> 2 NADH + 3 H+ + dTDP-D-galacturonate (rxn02708; conditional)
  requires: dTDP-galactose 6-dehydrogenase (EC 1.1.1.186)
Gluconolactone + Sinapoyl-CoA <=> CoA + O-Sinapoylglucarolactone (rxn02723; conditional)
UDP-glucosamine <=> UDP-galactosamine (rxn02737; conditional)
Acetyl-CoA + Glutaconic acid <=> Acetate + Glutaconyl-1-CoA (rxn02740; conditional)
H2O + O2 + N1-Acetylspermine <=> H2O2 + N1-Acetylspermidine + 3-Aminopropanal (rxn02752; conditional)
  requires: non-specific polyamine oxidase (EC 1.5.3.17)
3-phosphoadenylylsulfate + Phenolic steroid <=> Adenosine 3-5-bisphosphate + H+ + Steroid O-sulfate (rxn02773; conditional)
2-Oxoglutarate + T3 <=> L-Glutamate + 3,5,3'-Triiodothyropyruvate (rxn02778; conditional)
NADH + O2 + H+ + 2-Biphenylol <=> H2O + NAD + 3-Phenylcatechol (rxn02786; conditional)
FADH2 + Chenodiol <=> H2O + FAD + Lithocholate (rxn02797; conditional)
3-phosphoadenylylsulfate + Taurolithocholate <=> Adenosine 3-5-bisphosphate + H+ + Taurolithocholate sulfate (rxn02801; conditional)
Palmitoyl-CoA + Mucus glycoprotein <=> CoA + O-Palmitoylglycoprotein (rxn02824; conditional)
Acetyl-CoA + N-Hydroxyarylamine <=> CoA + N-Acetoxyarylamine (rxn02825; conditional)
2-Oxoglutarate + 6-Acetamido-3-aminohexanoate <=> L-Glutamate + 6-Acetamido-3-oxohexanoate (rxn02829; conditional)
  requires: N6-acetyl-beta-lysine transaminase (EC 2.6.1.65)
O2 + 2-Dehydro-D-glucose <=> H2O2 + 2-Dehydro-D-glucono-1,5-lactone (rxn02841; gapfilling)
Acetyl-CoA + 5-Hydroxypentanoate <=> Acetate + 5-Hydroxypentanoyl-CoA (rxn02848; conditional)
FAD + 3-Dehydrosphinganine <=> FADH2 + 3-Ketosphingosine (rxn02863; gapfilling)
Dihydrolipoamide + Isovaleryl-CoA <=> CoA + S-(3-Methylbutanoyl)-dihydrolipoamide (rxn02867; gapfilling)
H2O + 2-Oxohept-3-enedioate <=> 4-Hydroxy-2-ketopimelate (rxn02882; conditional)
NAD + Lithocholate <=> NADH + H+ + 3-Oxo-5beta-cholanate (rxn02890; conditional)
  requires: 3alpha-hydroxycholanate dehydrogenase (EC 1.1.1.52)
Homocysteine + Dimethylsulfonioacetate <=> L-Methionine + H+ + S-Methylthioglycolate (rxn02901; conditional)
DOC <=> 20-Hydroxy-3-oxopregn-4-en-21-al (rxn02907; conditional)
UDP-glucose + Glycoprotein D-mannose <=> H+ + UMP + Glycoprotein 6-(D-glucose-1-phospho)-D-mannose (rxn02918; conditional)
H2O + Glycoprotein 6-(D-glucose-1-phospho)-D-mannose <=> H+ + Glucose-1-phosphate + Glycoprotein D-mannose (rxn02919; conditional)
  requires: glucose-1-phospho-D-mannosylglycoprotein phosphodiesterase (EC 3.1.4.51)
N-Acetyl-D-chondrosamine + Trihexosylceramide <=> H2O + Globoside (rxn02922; conditional)
H+ + Oxalyl-CoA + L-2,3-Diaminopropionate <=> CoA + N3-Oxalyl-L-2,3-diaminopropanoate (rxn02940; conditional)
3-phosphoadenylylsulfate + L-Tyrosine methyl ester <=> Adenosine 3-5-bisphosphate + H+ + L-Tyrosine methyl ester 4-sulfate (rxn02941; conditional)
2-Oxoglutarate + D-4-Hydroxyphenylglycine <=> L-Glutamate + 4-Hydroxybenzoylformate (rxn02956; conditional)
ATP + Deoxy-5-methylcytidylate <=> ADP + 5-Methyldeoxycytidine diphosphate (rxn02957; conditional)
NADPH + O2 + H+ + (Z)-4-Hydroxyphenylacetaldehyde-oxime <=> 2 H2O + NADP + 4-Hydroxymandelonitrile (rxn02998; conditional)
L-Inositol + Indole-3-acetyl-beta-1-D-glucoside <=> D-Glucose + Indole-3-acetyl-myo-inositol (rxn03009; conditional)
UDP-galactose + Indole-3-acetyl-myo-inositol <=> UDP + H+ + 5-O-(Indol-3-ylacetyl-myo-inositol) D-galactoside (rxn03010; conditional)
UDP-L-arabinose + Indole-3-acetyl-myo-inositol <=> UDP + H+ + Indol-3-ylacetyl-myo-inositol L-arabinoside (rxn03011; conditional)
2-Oxoglutarate + S-(4-Bromophenyl)-L-cysteine <=> L-Glutamate + S-(4-Bromophenyl)-mercaptopyruvate (rxn03013; conditional)
Malonyl-CoA + Flavonol 3-O-D-glucoside <=> CoA + Flavonol 3-O-(6-O-malonyl-beta-D-glucoside) (rxn03027; conditional)
2-Oxoglutarate + dTDP-4-amino-4,6-dideoxy-D-galactose <=> L-Glutamate + dTDP-4-oxo-6-deoxy-D-glucose (rxn03066; conditional)
3-phosphoadenylylsulfate + UDP-N-acetyl-D-galactosamine 4-sulfate <=> Adenosine 3-5-bisphosphate + H+ + UDP-N-acetyl-D-galactosamine 4,6-bissulfate (rxn03088; conditional)

These steps belong to the pathway Other reactions. (part 5 of 10)